BioModels MODEL1111240000: Huthmacher2010_MetabolicNetwork_P.falciparum (part 1 of 9)

Publication: PMID 20807400

This model is from the article:
Antimalarial drug targets in Plasmodium falciparum predicted by stage-specific metabolic network analysis.
Huthmacher C, Hoppe A, Bulik S, Holzhütter HG. BMC Syst Biol. 2010 Aug 31;4:120. 20807400 ,
Abstract:
BACKGROUND:
Despite enormous efforts to combat malaria the disease still afflicts up to half a billion people each year of which more than one million die. Currently no approved vaccine is available and resistances to antimalarials are widely spread. Hence, new antimalarial drugs are urgently needed. RESULTS:
Here, we present a computational analysis of the metabolism of Plasmodium falciparum, the deadliest malaria pathogen. We assembled a compartmentalized metabolic model and predicted life cycle stage specific metabolism with the help of a flux balance approach that integrates gene expression data. Predicted metabolite exchanges between parasite and host were found to be in good accordance with experimental findings when the parasite's metabolic network was embedded into that of its host (erythrocyte). Knock-out simulations identified 307 indispensable metabolic reactions within the parasite. 35 out of 57 experimentally demonstrated essential enzymes were recovered and another 16 enzymes, if additionally the assumption was made that nutrient uptake from the host cell is limited and all reactions catalyzed by the inhibited enzyme are blocked. This predicted set of putative drug targets, shown to be enriched with true targets by a factor of at least 2.75, was further analyzed with respect to homology to human enzymes, functional similarity to therapeutic targets in other organisms and their predicted potency for prophylaxis and disease treatment. CONCLUSIONS:
The results suggest that the set of essential enzymes predicted by our flux balance approach represents a promising starting point for further drug development.

Compartments: cytosol_host (size 20); cytosol (size 7); apicoplast (size 1); endoplasmic_reticulum (size 1); food_vacuole (size 1); golgi (size 1); mitochondrion (size 1); nucleus (size 1)

Species
- N-Ribosylnicotinamide: symbol C03150_c; in cytosol
- Protein N6-[(R)-4-amino-2-hydroxybutyl]-L-lysine: symbol C04679_c
- 1,2-Diacyl-sn-glycerol [cytosol_host]: symbol C00641_out; fixed
- 1,2-Diacyl-sn-glycerol [cytosol]: symbol C00641_c
- 1,2-Diacyl-sn-glycerol [apicoplast]: symbol C00641_a
- Sulfite [cytosol_host]: symbol C00094_out; fixed
- Sulfite [cytosol]: symbol C00094_c
- Sulfite [mitochondrion]: symbol C00094_m
- Sulfite [apicoplast]: symbol C00094_a
- Diacylglyceryl-2-aminoethylphosphonate: symbol C05675_c; in cytosol
- 2,5-Diaminopyrimidine nucleoside triphosphate: symbol C05923_c; in cytosol
- D-Erythrose 4-phosphate: symbol C00279_c; in cytosol
- G00148_c: in cytosol
- S-(3-Methylbutanoyl)-dihydrolipoamide: symbol C05119_c; in cytosol
- tRNA(Ile) [cytosol]: symbol C01644_c
- tRNA(Ile) [mitochondrion]: symbol C01644_m
- tRNA(Ile) [nucleus]: symbol C01644_n
- tRNA(Ile) [apicoplast]: symbol C01644_a
- Cytidine [cytosol]: symbol C00475_c
- Cytidine [cytosol_host]: symbol C00475_out; fixed
- N-Acetyl-L-glutamate: symbol C00624_c; in cytosol
- Zinc [cytosol]: symbol C00038_c
- Zinc [cytosol_host]: symbol C00038_out; fixed
- Deoxyuridine: symbol C00526_c; in cytosol
- (3R)-3-Hydroxyoctanoyl-[acyl-carrier protein] [cytosol]: symbol C04620_c
- (3R)-3-Hydroxyoctanoyl-[acyl-carrier protein] [apicoplast]: symbol C04620_a
- 3alpha,7alpha,12alpha,24-Tetrahydroxy-5beta-cholestanoyl-CoA: symbol C05450_a; in apicoplast
- Guanosine 3'-diphosphate 5'-triphosphate: symbol C04494_c; in cytosol
- (-)-Ureidoglycolate: symbol C00603_c; in cytosol
- Protein L-cysteine [cytosol]: symbol C02743_c; fixed
- Protein L-cysteine [mitochondrion]: symbol C02743_m; fixed
- Protein L-cysteine [endoplasmic_reticulum]: symbol C02743_er; fixed
- Protein L-cysteine [apicoplast]: symbol C02743_a; fixed
- D-4-Hydroxy-2-oxoglutarate: symbol C05946_c; in cytosol
- Sorbitol 6-phosphate: symbol C01096_a; in apicoplast
- R-S-Glutathione [cytosol_host]: symbol C02320_out; fixed
- R-S-Glutathione [cytosol]: symbol C02320_c
- R-S-Glutathione [apicoplast]: symbol C02320_a
- dGDP [cytosol]: symbol C00361_c
- dGDP [apicoplast]: symbol C00361_a
- 2,5-Diamino-6-(5'-triphosphoryl-3',4'-trihydroxy-2'-oxopentyl)-amino-4-oxopyrimidine: symbol C06148_c; in cytosol
- Chorismate: symbol C00251_c; in cytosol
- all-trans-Nonaprenyl diphosphate: symbol C04145_m; in mitochondrion
- D-Glucono-1,5-lactone 6-phosphate: symbol C01236_c; in cytosol
- Guaiacyl lignin [mitochondrion]: symbol C15805_m
- Guaiacyl lignin [apicoplast]: symbol C15805_a
- 3-Oxohexanoyl-[acp]: symbol C05746_a
- Protein N6-(octanoyl)lysine [mitochondrion]: symbol C16236_m
- Protein N6-(octanoyl)lysine [apicoplast]: symbol C16236_a
- 2-Phospho-D-glycerate: symbol C00631_c; in cytosol
- Dimethyl sulfide: symbol C00580_c; in cytosol
- D-Mannose 1-phosphate: symbol C00636_c; in cytosol
- L-1-Pyrroline-3-hydroxy-5-carboxylate: symbol C04281_c; in cytosol
- G10599_c: in cytosol
- dITP [cytosol]: symbol C01345_c
- dITP [mitochondrion]: symbol C01345_m
- UDP-N-acetyl-D-glucosamine [cytosol]: symbol C00043_c
- UDP-N-acetyl-D-glucosamine [endoplasmic_reticulum]: symbol C00043_er
- UDP-N-acetyl-D-glucosamine [golgi]: symbol C00043_g
- FAD [cytosol]: symbol C00016_c
- FAD [mitochondrion]: symbol C00016_m
- N-Acetyl-D-glucosamine 6-phosphate: symbol C00357_c; in cytosol
- Urea: symbol C00086_c; in cytosol
- D-Glucose 1,6-bisphosphate: symbol C00660_c; in cytosol
- Uroporphyrinogen III: symbol C01051_a; in apicoplast
- Se-Adenosylselenomethionine: symbol C05691_c; in cytosol
- 4-Hydroxyphenylacetyl-CoA: symbol C05338_a; in apicoplast
- 1-Butanol: symbol C06142_a; in apicoplast
- Selenophosphate: symbol C05172_c; in cytosol
- Glycoprotein with the oligosaccharide chain attached by N-glycosyllinkage to protein L-asparagine [cytosol]: symbol C11572_c
- Glycoprotein with the oligosaccharide chain attached by N-glycosyllinkage to protein L-asparagine [endoplasmic_reticulum]: symbol C11572_er
- Glycoprotein with the oligosaccharide chain attached by N-glycosyllinkage to protein L-asparagine [apicoplast]: symbol C11572_a
- N-Acetyl-D-glucosamine [cytosol]: symbol C00140_c
- N-Acetyl-D-glucosamine [apicoplast]: symbol C00140_a
- Formamidopyrimidine nucleoside triphosphate: symbol C05922_c; in cytosol
- 2-Acyl-sn-glycero-3-phosphocholine [cytosol]: symbol C04233_c
- 2-Acyl-sn-glycero-3-phosphocholine [mitochondrion]: symbol C04233_m
- C16618_c: in cytosol
- FMN [cytosol]: symbol C00061_c
- FMN [apicoplast]: symbol C00061_a
- 1-Alkenyl-2-acylglycerol: symbol C03454_c; in cytosol
- Thioguanine: symbol C07648_c; in cytosol
- 2-Methyl-4-amino-5-hydroxymethylpyrimidine diphosphate: symbol C04752_c; in cytosol
- Tetradecanoic acid [cytosol]: symbol C06424_c
- Tetradecanoic acid [cytosol_host]: symbol C06424_out; fixed
- Tetradecanoic acid [apicoplast]: symbol C06424_a
- a S-geranylgeranyl protein [cytosol]: symbol U00006_c
- a S-geranylgeranyl protein [apicoplast]: symbol U00006_a
- Cyromazine: symbol C14147_c; in cytosol
- (2E)-Octadecenoyl-[acp] [cytosol]: symbol C16221_c
- (2E)-Octadecenoyl-[acp] [apicoplast]: symbol C16221_a
- Ethanolamine [cytosol_host]: symbol C00189_out; fixed
- Ethanolamine [cytosol]: symbol C00189_c
- Acetate: symbol C00033_c; in cytosol
- Folate [cytosol_host]: symbol C00504_out; fixed
- Folate [cytosol]: symbol C00504_c
- Folate [mitochondrion]: symbol C00504_m
- Dimethylallyl diphosphate [cytosol]: symbol C00235_c
- Dimethylallyl diphosphate [mitochondrion]: symbol C00235_m
- Dimethylallyl diphosphate [apicoplast]: symbol C00235_a
- L-Cystathionine: symbol C02291_c; in cytosol
- Glycerone phosphate [cytosol]: symbol C00111_c
- Glycerone phosphate [mitochondrion]: symbol C00111_m
- Glycerone phosphate [apicoplast]: symbol C00111_a
- Ferricytochrome c: symbol C00125_c; in cytosol
- 1D-myo-Inositol 1,4-bisphosphate: symbol C01220_c; in cytosol
- 3-Oxostearoyl-CoA: symbol C16216_a; in apicoplast
- 3alpha,7alpha-Dihydroxy-5beta-cholestanoyl-CoA: symbol C04644_c; in cytosol
- 3-methyl-1-hydroxybutylthiamine diphosphate: symbol U00038_c; in cytosol
- (S)-3-Hydroxybutanoyl-CoA: symbol C01144_a; in apicoplast
- Agmatine: symbol C00179_c; in cytosol
- Undecaprenyl-diphospho-N-acetylmuramoyl-(N-acetylglucosamine)-L-alanyl-D-glutamyl-L-lysyl-D-alanyl-D-alanine: symbol C05889_c; in cytosol
- 4-Methyl-5-(2-phosphoethyl)-thiazole [cytosol]: symbol C04327_c
- 4-Methyl-5-(2-phosphoethyl)-thiazole [mitochondrion]: symbol C04327_m
- 4-Methyl-5-(2-phosphoethyl)-thiazole [apicoplast]: symbol C04327_a
- Selenite [cytosol]: symbol C05684_c
- Selenite [cytosol_host]: symbol C05684_out; fixed
- ManAlpha1-2ManAlpha1-6ManAlpha1-4GlcN-PI-Palm [endoplasmic_reticulum]: symbol U00056_er
- ManAlpha1-2ManAlpha1-6ManAlpha1-4GlcN-PI-Palm [apicoplast]: symbol U00056_a
- L-Proline [cytosol_host]: symbol C00148_out; fixed
- L-Proline [cytosol]: symbol C00148_c
- L-Proline [mitochondrion]: symbol C00148_m
- L-Proline [food_vacuole]: symbol C00148_v
- L-Proline [apicoplast]: symbol C00148_a
- Oxidized flavodoxin [cytosol]: symbol C02869_c
- Oxidized flavodoxin [mitochondrion]: symbol C02869_m
- Oxidized flavodoxin [apicoplast]: symbol C02869_a
- UDP-D-galactose [cytosol]: symbol C00052_c
- UDP-D-galactose [endoplasmic_reticulum]: symbol C00052_er
- UDP-D-galactose [golgi]: symbol C00052_g
- Tetrahydrofolyl-[Glu](2): symbol C09332_c
- 3-Hydroxypropanoate: symbol C01013_c; in cytosol
- Sulfur [mitochondrion]: symbol C00087_m
- Sulfur [apicoplast]: symbol C00087_a
- 10-Formyltetrahydrofolylpolyglutamate: symbol C05929_c; in cytosol
- N-Carbamoylputrescine: symbol C00436_c; in cytosol
- 2-Methoxyestradiol-17beta [mitochondrion]: symbol C05302_m
- 2-Methoxyestradiol-17beta [apicoplast]: symbol C05302_a
- Butanal: symbol C01412_a; in apicoplast
- 3-Hydroxyoctadecanoyl-[acp] [cytosol]: symbol C16220_c
- 3-Hydroxyoctadecanoyl-[acp] [apicoplast]: symbol C16220_a
- D-Ribulose 5-phosphate: symbol C00199_c; in cytosol
- Octadecanoic acid [cytosol_host]: symbol C01530_out; fixed
- Octadecanoic acid [cytosol]: symbol C01530_c
- Octadecanoic acid [apicoplast]: symbol C01530_a
- Tetrahydrofolyl-[Glu](n): symbol C03541_c
- Isocitrate: symbol C00311_m; in mitochondrion
- 1-(5'-Phosphoribosyl)-5-amino-4-(N-succinocarboxamide)-imidazole: symbol C04823_c; in cytosol
- Glutaryl-CoA [mitochondrion]: symbol C00527_m
- Glutaryl-CoA [apicoplast]: symbol C00527_a
- S-Benzoate coenzyme A: symbol C00512_a; in apicoplast
- 2-Hydroxypropylphosphonate [mitochondrion]: symbol C06452_m
- 2-Hydroxypropylphosphonate [apicoplast]: symbol C06452_a
- Crotonoyl-CoA: symbol C00877_c; in cytosol
- Ceramide 2-aminoethylphosphonate [cytosol]: symbol C05681_c
- Ceramide 2-aminoethylphosphonate [mitochondrion]: symbol C05681_m
- Ceramide 2-aminoethylphosphonate [apicoplast]: symbol C05681_a
- mRNA_n [cytosol]: symbol U00019_c
- mRNA_n [nucleus]: symbol U00019_n
- C16638_c: in cytosol
- Pseudotropine: symbol C02066_a; in apicoplast
- trans,trans-Farnesyl diphosphate [cytosol]: symbol C00448_c
- trans,trans-Farnesyl diphosphate [mitochondrion]: symbol C00448_m
- GDP-4-dehydro-6-deoxy-D-mannose: symbol C01222_c; in cytosol
- 5-methyltetrahydrofolate polyglutamate: symbol U00042_c; in cytosol
- alpha-D-Glucosamine 1-phosphate: symbol C06156_c; in cytosol
- 5-O-(1-Carboxyvinyl)-3-phosphoshikimate: symbol C01269_c; in cytosol
- G00009_er: in endoplasmic_reticulum
- G00009_a: in apicoplast
- Aminoimidazole ribotide: symbol C03373_c; in cytosol
- active-glyoxalase-II [cytosol]: symbol U00067_c
- active-glyoxalase-II [mitochondrion]: symbol U00067_m
- tRNA(Asn) [cytosol]: symbol C01637_c
- tRNA(Asn) [mitochondrion]: symbol C01637_m
- tRNA(Asn) [nucleus]: symbol C01637_n
- tRNA(Asn) [apicoplast]: symbol C01637_a
- Acyl-carrier protein [mitochondrion]: symbol C00229_m; fixed
- Acyl-carrier protein [apicoplast]: symbol C00229_a; fixed
- IMP [cytosol]: symbol C00130_c
- IMP [endoplasmic_reticulum]: symbol C00130_er
- IMP [apicoplast]: symbol C00130_a
- Thiamin diphosphate [cytosol]: symbol C00068_c
- Thiamin diphosphate [mitochondrion]: symbol C00068_m
- Thiamin diphosphate [apicoplast]: symbol C00068_a
- 2-Oxobutanoate: symbol C00109_c; in cytosol
- Xanthine [cytosol_host]: symbol C00385_out; fixed
- Xanthine [cytosol]: symbol C00385_c
- Linoleoyl-CoA [cytosol]: symbol C02050_c
- Linoleoyl-CoA [apicoplast]: symbol C02050_a
- tRNA(Leu) [cytosol]: symbol C01645_c
- tRNA(Leu) [mitochondrion]: symbol C01645_m
- tRNA(Leu) [nucleus]: symbol C01645_n
- tRNA(Leu) [apicoplast]: symbol C01645_a
- Protein N6-(lipoyl)lysine [cytosol]: symbol C16237_c
- Protein N6-(lipoyl)lysine [mitochondrion]: symbol C16237_m
- Protein N6-(lipoyl)lysine [apicoplast]: symbol C16237_a
- Dolichyl phosphate D-mannose [cytosol]: symbol C03862_c
- Dolichyl phosphate D-mannose [endoplasmic_reticulum]: symbol C03862_er
- 3-Oxohexanoyl-CoA: symbol C05269_c; in cytosol
- (9Z)-Hexadecenoic acid [cytosol_host]: symbol C08362_out; fixed
- (9Z)-Hexadecenoic acid [cytosol]: symbol C08362_c
- (9Z)-Hexadecenoic acid [apicoplast]: symbol C08362_a
- Reduced ferredoxin [cytosol]: symbol C00138_c
- Reduced ferredoxin [mitochondrion]: symbol C00138_m
- Reduced ferredoxin [endoplasmic_reticulum]: symbol C00138_er
- Reduced ferredoxin [apicoplast]: symbol C00138_a
- N-Acetyl-L-glutamate 5-semialdehyde: symbol C01250_c; in cytosol
- Succinate: symbol C00042_m; in mitochondrion
- (2-Aminoethyl)phosphonate: symbol C03557_c; in cytosol
- 3-Phospho-D-glycerate: symbol C00197_c; in cytosol
- Geranyl diphosphate: symbol C00341_c; in cytosol
- 4-Amino-5-hydroxymethyl-2-methylpyrimidine [cytosol_host]: symbol C01279_out; fixed
- 4-Amino-5-hydroxymethyl-2-methylpyrimidine [cytosol]: symbol C01279_c
- Genistein [cytosol]: symbol C06563_c
- Genistein [mitochondrion]: symbol C06563_m
- Pyruvate [cytosol_host]: symbol C00022_out; fixed
- Pyruvate [cytosol]: symbol C00022_c
- Pyruvate [mitochondrion]: symbol C00022_m
- Pyruvate [apicoplast]: symbol C00022_a
- N-Formyl-L-methionine: symbol C03145_a; in apicoplast
- Geranylgeranyl diphosphate [cytosol]: symbol C00353_c
- Geranylgeranyl diphosphate [mitochondrion]: symbol C00353_m
- Geranylgeranyl diphosphate [apicoplast]: symbol C00353_a
- Fe-S complex [cytosol]: symbol U00055_c
- Fe-S complex [mitochondrion]: symbol U00055_m
- Fe-S complex [endoplasmic_reticulum]: symbol U00055_er
- Fe-S complex [apicoplast]: symbol U00055_a
- dUDP [cytosol]: symbol C01346_c
- dUDP [mitochondrion]: symbol C01346_m
- dUDP [apicoplast]: symbol C01346_a
- 2-Amino-4-hydroxy-6-(D-erythro-1,2,3-trihydroxypropyl)-7,8-dihydropteridine: symbol C04874_c; in cytosol
- Hydroxyacetone: symbol C05235_a; in apicoplast
- Cytochrome c oxidized [cytosol]: symbol U00032_c
- Cytochrome c oxidized [mitochondrion]: symbol U00032_m
- Cytochrome c oxidized [apicoplast]: symbol U00032_a
- NADH [cytosol]: symbol C00004_c
- NADH [mitochondrion]: symbol C00004_m
- NADH [apicoplast]: symbol C00004_a
- Chenodeoxycholoyl-CoA: symbol C05337_c; in cytosol
- GDP-L-galactose: symbol C02280_c; in cytosol
- 2-Octaprenyl-3-methyl-5-hydroxy-6-methoxy-1,4-benzoquinone: symbol C05815_m; in mitochondrion
- Dihydropteroate: symbol C00921_c; in cytosol
- L-Tyrosyl-tRNA(Tyr) [cytosol]: symbol C02839_c
- L-Tyrosyl-tRNA(Tyr) [mitochondrion]: symbol C02839_m
- L-Tyrosyl-tRNA(Tyr) [apicoplast]: symbol C02839_a
- Magnesium [cytosol_host]: symbol C00305_out; fixed
- Magnesium [cytosol]: symbol C00305_c
- Magnesium [food_vacuole]: symbol C00305_v
- Magnesium [apicoplast]: symbol C00305_a
- Dephospho-CoA [cytosol]: symbol C00882_c
- Dephospho-CoA [apicoplast]: symbol C00882_a
- Acetoacetate: symbol C00164_c; in cytosol
- Hydrogen: symbol C00282_c; in cytosol
- DNA [mitochondrion]: symbol C00039_m
- DNA [nucleus]: symbol C00039_n
- DNA [apicoplast]: symbol C00039_a
- Coproporphyrinogen I: symbol C05768_a; in apicoplast
- D-Galactose [cytosol]: symbol C00124_c
- D-Galactose [apicoplast]: symbol C00124_a
- Naphthyl-2-oxomethyl-succinyl-CoA: symbol C14119_a; in apicoplast
- [eIF5A-precursor]-deoxyhypusine: symbol C07282_c
- 3-Dehydrosphinganine [cytosol]: symbol C02934_c
- 3-Dehydrosphinganine [apicoplast]: symbol C02934_a
- Sphingomyelin: symbol C00550_c; in cytosol
- tRNA(Trp) [cytosol]: symbol C01652_c
- tRNA(Trp) [mitochondrion]: symbol C01652_m
- tRNA(Trp) [nucleus]: symbol C01652_n
- tRNA(Trp) [apicoplast]: symbol C01652_a
- 5-FU: symbol C07649_c; in cytosol
- NAD+ [cytosol]: symbol C00003_c
- NAD+ [mitochondrion]: symbol C00003_m
- NAD+ [apicoplast]: symbol C00003_a
- Pyridoxine phosphate: symbol C00627_c; in cytosol
- 3-Hydroxyoctadecanoyl-CoA: symbol C16217_a; in apicoplast
- Coproporphyrinogen III [cytosol]: symbol C03263_c
- Coproporphyrinogen III [mitochondrion]: symbol C03263_m
- Coproporphyrinogen III [apicoplast]: symbol C03263_a
- Protein N6,N6-dimethyl-L-lysine: symbol C05545_n; in nucleus
- Dihydrolipoamide [cytosol]: symbol C00579_c
- Dihydrolipoamide [mitochondrion]: symbol C00579_m
- tRNA(Asp) [cytosol]: symbol C01638_c
- tRNA(Asp) [mitochondrion]: symbol C01638_m
- tRNA(Asp) [nucleus]: symbol C01638_n
- tRNA(Asp) [apicoplast]: symbol C01638_a
- Iminoglycine [cytosol]: symbol C15809_c
- Iminoglycine [mitochondrion]: symbol C15809_m
- Iminoglycine [apicoplast]: symbol C15809_a
- Pantetheine 4'-phosphate: symbol C01134_c; in cytosol
- GDP [cytosol]: symbol C00035_c
- GDP [mitochondrion]: symbol C00035_m
- GDP [nucleus]: symbol C00035_n
- GDP [endoplasmic_reticulum]: symbol C00035_er
- GDP [apicoplast]: symbol C00035_a
- 3-Carboxy-1-hydroxypropyl-ThPP: symbol C05381_m; in mitochondrion
- C15813 [cytosol]: symbol C15813_c
- C15813 [mitochondrion]: symbol C15813_m
- C15813 [apicoplast]: symbol C15813_a
- 2-methyl-1-hydroxybutylthiamine diphosphate: symbol U00039_c; in cytosol
- Protoporphyrinogen IX [cytosol]: symbol C01079_c
- Protoporphyrinogen IX [mitochondrion]: symbol C01079_m
- Protoporphyrinogen IX [apicoplast]: symbol C01079_a
- Adenosine [cytosol_host]: symbol C00212_out; fixed
- Adenosine [cytosol]: symbol C00212_c
- GPI-protein [endoplasmic_reticulum]: symbol U00068_er
- GPI-protein [apicoplast]: symbol U00068_a
- FADH2 [cytosol]: symbol C01352_c
- FADH2 [mitochondrion]: symbol C01352_m
- [Dihydrolipoyllysine-residue succinyltransferase]S-succinyldihydrolipoyllysine: symbol C16254_m
- Butyryl-[acp]: symbol C05745_a
- C15812 [cytosol]: symbol C15812_c
- C15812 [mitochondrion]: symbol C15812_m
- C15812 [apicoplast]: symbol C15812_a
- Sorbose 1-phosphate: symbol C02888_a; in apicoplast
- Choline [cytosol_host]: symbol C00114_out; fixed
- Choline [cytosol]: symbol C00114_c
- 1-Acyl-sn-glycerol 3-phosphate [cytosol]: symbol C00681_c
- 1-Acyl-sn-glycerol 3-phosphate [mitochondrion]: symbol C00681_m
- 1-Acyl-sn-glycerol 3-phosphate [apicoplast]: symbol C00681_a
- 2-Oxopentanoic acid: symbol C06255_c; in cytosol
- 3-(4-Hydroxyphenyl)pyruvate: symbol C01179_c; in cytosol
- UDP [cytosol]: symbol C00015_c
- UDP [mitochondrion]: symbol C00015_m
- UDP [nucleus]: symbol C00015_n
- UDP [endoplasmic_reticulum]: symbol C00015_er
- UDP [apicoplast]: symbol C00015_a
- N(pi)-Methyl-L-histidine [mitochondrion]: symbol C01152_m
- N(pi)-Methyl-L-histidine [apicoplast]: symbol C01152_a
- Sterol [cytosol]: symbol C00370_c
- Sterol [cytosol_host]: symbol C00370_out; fixed
- Sterol [food_vacuole]: symbol C00370_v
- Sterol [apicoplast]: symbol C00370_a
- 4-Amino-4-deoxychorismate: symbol C11355_c; in cytosol
- Methylcobalamin [mitochondrion]: symbol C06453_m
- Methylcobalamin [apicoplast]: symbol C06453_a
- 2-(3-Carboxy-3-aminopropyl)-L-histidine: symbol C04441_c; in cytosol
- Acetylpseudotropine: symbol C12453_a; in apicoplast
- Oxidized rubredoxin: symbol C00435_c; in cytosol
- 4-Pyridoxate: symbol C00847_a; in apicoplast
- N-Cyclopropylammelide: symbol C14149_c; in cytosol
- Pseudouridine 5'-phosphate [cytosol]: symbol C01168_c
- Pseudouridine 5'-phosphate [mitochondrion]: symbol C01168_m
- Pseudouridine 5'-phosphate [apicoplast]: symbol C01168_a
- dCMP: symbol C00239_a; in apicoplast
- 5-Phosphoribosylamine: symbol C03090_a; in apicoplast
- Cyanuric acid: symbol C06554_c; in cytosol
- 1-Phosphatidyl-D-myo-inositol: symbol C01194_c; in cytosol
- 2-Hexaprenyl-6-methoxy-1,4-benzoquinone: symbol C05803_m; in mitochondrion
- Histone N6-methyl-L-lysine: symbol C03702_n; in nucleus
- Deoxycytidine: symbol C00881_c; in cytosol
- (2E)-Octadecenoyl-CoA: symbol C16218_c; in cytosol
- Dihydrolipoylprotein [cytosol]: symbol C02972_c
- Dihydrolipoylprotein [mitochondrion]: symbol C02972_m
- Thiamin monophosphate: symbol C01081_c; in cytosol
- 3',5'-Cyclic GMP: symbol C00942_c; in cytosol
- Wighteone [cytosol]: symbol C10542_c
- Wighteone [mitochondrion]: symbol C10542_m
- Acetylhistone: symbol C01997_c; in cytosol
- But-2-enoyl-[acyl-carrier protein] [cytosol]: symbol C04246_c
- But-2-enoyl-[acyl-carrier protein] [apicoplast]: symbol C04246_a
- GDP-L-gulose: symbol C15925_c; in cytosol
- Lipoyl-[acp] [mitochondrion]: symbol C16239_m
- Lipoyl-[acp] [apicoplast]: symbol C16239_a
- 4-Trimethylammoniobutanal: symbol C01149_c; in cytosol
- C16565_c: in cytosol
- Hexanoyl-[acp]: symbol C05749_a
- C15811 [cytosol]: symbol C15811_c; fixed
- C15811 [mitochondrion]: symbol C15811_m; fixed
- C15811 [apicoplast]: symbol C15811_a; fixed
- S-Adenosyl-L-homocysteine [cytosol]: symbol C00021_c
- S-Adenosyl-L-homocysteine [mitochondrion]: symbol C00021_m
- S-Adenosyl-L-homocysteine [nucleus]: symbol C00021_n
- S-Adenosyl-L-homocysteine [golgi]: symbol C00021_g
- S-Adenosyl-L-homocysteine [food_vacuole]: symbol C00021_v
- S-Adenosyl-L-homocysteine [endoplasmic_reticulum]: symbol C00021_er
- S-Adenosyl-L-homocysteine [apicoplast]: symbol C00021_a
- NADPH [cytosol]: symbol C00005_c
- NADPH [mitochondrion]: symbol C00005_m
- NADPH [apicoplast]: symbol C00005_a
- (S)-Dihydroorotate [cytosol]: symbol C00337_c
- (S)-Dihydroorotate [mitochondrion]: symbol C00337_m
- Formaldehyde [cytosol]: symbol C00067_c
- Formaldehyde [mitochondrion]: symbol C00067_m
- Formaldehyde [apicoplast]: symbol C00067_a
- Methanol [mitochondrion]: symbol C00132_m
- Methanol [apicoplast]: symbol C00132_a
- Cyclopropylamine: symbol C14150_c; in cytosol
- G10596_c: in cytosol
- 1-Phosphatidyl-1D-myo-inositol 4-phosphate: symbol C01277_c; in cytosol
- [Dihydrolipoyllysine-residue (2-methylpropanoyl)transferase]S-(2-methylpropanoyl)dihydrolipoyllysine: symbol C15977_m
- Nicotinate D-ribonucleoside: symbol C05841_c; in cytosol
- Fatty_acid_PL_ACP: symbol U00061_a; in apicoplast
- dUMP [cytosol]: symbol C00365_c
- dUMP [apicoplast]: symbol C00365_a
- Dehydrodolichol diphosphate: symbol C05859_c; in cytosol
- Heme [cytosol]: symbol C00032_c
- Heme [mitochondrion]: symbol C00032_m
- NH3 [cytosol_host]: symbol C00014_out; fixed
- NH3 [cytosol]: symbol C00014_c
- NH3 [mitochondrion]: symbol C00014_m
- NH3 [apicoplast]: symbol C00014_a
- sn-glycero-3-Phosphocholine [cytosol]: symbol C00670_c
- sn-glycero-3-Phosphocholine [mitochondrion]: symbol C00670_m
- sn-glycero-3-Phosphocholine [apicoplast]: symbol C00670_a
- N-Acetylornithine: symbol C00437_c; in cytosol
- Pantetheine: symbol C00831_c; in cytosol
- 3-Phospho-D-glyceroyl phosphate [cytosol]: symbol C00236_c
- 3-Phospho-D-glyceroyl phosphate [mitochondrion]: symbol C00236_m
- L-Seryl-tRNA(Ser) [cytosol]: symbol C02553_c
- L-Seryl-tRNA(Ser) [mitochondrion]: symbol C02553_m
- L-Seryl-tRNA(Ser) [apicoplast]: symbol C02553_a
- ATP [cytosol_host]: symbol C00002_out; fixed
- ATP [cytosol]: symbol C00002_c
- ATP [mitochondrion]: symbol C00002_m
- ATP [nucleus]: symbol C00002_n
- ATP [apicoplast]: symbol C00002_a
- dUTP [cytosol]: symbol C00460_c
- dUTP [mitochondrion]: symbol C00460_m
- 3-Oxotetradecanoyl-CoA: symbol C05261_c; in cytosol
- Hydroxymethylbilane [mitochondrion]: symbol C01024_m
- Hydroxymethylbilane [apicoplast]: symbol C01024_a
- Pyridoxamine phosphate: symbol C00647_c; in cytosol
- (alpha-D-Mannosyl)8-beta-D-mannosyl-diacetylchitobiosyldiphosphodolichol: symbol C05868_c; in cytosol
- OPC6-CoA: symbol C16331_c; in cytosol
- Phenylpyruvate: symbol C00166_c; in cytosol
- Protein histidine: symbol C00615_c; in cytosol
- Aquacob(III)alamin [mitochondrion]: symbol C00992_m
- Aquacob(III)alamin [apicoplast]: symbol C00992_a
- Purine: symbol C15587_c; in cytosol
- UDP-glucuronate: symbol C00167_c; in cytosol
- Hypoxanthine [cytosol_host]: symbol C00262_out; fixed
- Hypoxanthine [cytosol]: symbol C00262_c
- 2-Octaprenyl-3-methyl-6-methoxy-1,4-benzoquinone: symbol C05814_m; in mitochondrion
- [eIF5A-precursor]-lysine: symbol C07281_c
- gamma-L-Glutamyl-L-cysteine: symbol C00669_c; in cytosol
- trans-Hex-2-enoyl-[acp] [cytosol]: symbol C05748_c
- trans-Hex-2-enoyl-[acp] [apicoplast]: symbol C05748_a
- Nonaprenyl-4-hydroxybenzoate: symbol C03885_m; in mitochondrion
- EtN-P6-ManAlpha1-2ManAlpha1-2ManAlpha1-6ManAlpha1-4GlcN-PI-Palm [endoplasmic_reticulum]: symbol U00059_er
- EtN-P6-ManAlpha1-2ManAlpha1-2ManAlpha1-6ManAlpha1-4GlcN-PI-Palm [apicoplast]: symbol U00059_a
- L-Arginyl-tRNA(Arg) [cytosol]: symbol C02163_c
- L-Arginyl-tRNA(Arg) [mitochondrion]: symbol C02163_m
- L-Arginyl-tRNA(Arg) [apicoplast]: symbol C02163_a
- L-Isoleucine [cytosol_host]: symbol C00407_out; fixed
- L-Isoleucine [cytosol]: symbol C00407_c
- L-Isoleucine [mitochondrion]: symbol C00407_m
- L-Isoleucine [food_vacuole]: symbol C00407_v
- L-Isoleucine [apicoplast]: symbol C00407_a
- Uroporphyrinogen I: symbol C05766_a; in apicoplast
- Propenoyl-CoA: symbol C00894_c; in cytosol
- N-Carbamoyl-L-aspartate [cytosol]: symbol C00438_c
- N-Carbamoyl-L-aspartate [apicoplast]: symbol C00438_a
- Cytochrome c [cytosol]: symbol C00524_c
- Cytochrome c [mitochondrion]: symbol C00524_m
- Cytochrome c [apicoplast]: symbol C00524_a
- Coniferyl alcohol [mitochondrion]: symbol C00590_m
- Coniferyl alcohol [apicoplast]: symbol C00590_a
- 4-Nitrophenol [cytosol]: symbol C00870_c
- 4-Nitrophenol [apicoplast]: symbol C00870_a
- Ubiquitin [cytosol]: symbol C00496_c
- Ubiquitin [apicoplast]: symbol C00496_a
- EtN-P6-ManAlpha1-2ManAlpha1-6ManAlpha1-4GlcN-PI-Palm [endoplasmic_reticulum]: symbol U00058_er
- EtN-P6-ManAlpha1-2ManAlpha1-6ManAlpha1-4GlcN-PI-Palm [apicoplast]: symbol U00058_a
- Porphobilinogen [cytosol]: symbol C00931_c
- Porphobilinogen [mitochondrion]: symbol C00931_m
- Porphobilinogen [apicoplast]: symbol C00931_a
- 3-Sulfinylpyruvate: symbol C05527_c; in cytosol
- C16614_c: in cytosol
- 2-Octaprenyl-6-methoxy-1,4-benzoquinone: symbol C05813_m; in mitochondrion
- Thiamin [cytosol_host]: symbol C00378_out; fixed
- Thiamin [cytosol]: symbol C00378_c
- Thiamin [apicoplast]: symbol C00378_a
- Phosphodimethylethanolamine: symbol C13482_c; in cytosol
- D-Glyceraldehyde: symbol C00577_c; in cytosol
- Nicotinate D-ribonucleotide: symbol C01185_c; in cytosol
- Glycerol [cytosol_host]: symbol C00116_out; fixed
- Glycerol [cytosol]: symbol C00116_c
- Glycerol [mitochondrion]: symbol C00116_m
- Acyl-CoA [cytosol]: symbol C00040_c
- Acyl-CoA [mitochondrion]: symbol C00040_m
- Acyl-CoA [apicoplast]: symbol C00040_a
- 2-Phenylacetamide [mitochondrion]: symbol C02505_m
- 2-Phenylacetamide [apicoplast]: symbol C02505_a
- Propinol adenylate: symbol C05983_c; in cytosol
- L-Cysteate: symbol C00506_c; in cytosol
- Phenylacetylglycine: symbol C05598_a; in apicoplast
- 5'-Methylthioadenosine: symbol C00170_c; in cytosol
- Ceramide phosphoethanolamine: symbol C06062_c; in cytosol
- P1,P4-Bis(5'-adenosyl) tetraphosphate: symbol C01260_c; in cytosol
- L-Aspartate [cytosol_host]: symbol C00049_out; fixed
- L-Aspartate [cytosol]: symbol C00049_c
- L-Aspartate [mitochondrion]: symbol C00049_m
- L-Aspartate [food_vacuole]: symbol C00049_v
- L-Aspartate [apicoplast]: symbol C00049_a
- tRNA(Lys) [cytosol]: symbol C01646_c
- tRNA(Lys) [mitochondrion]: symbol C01646_m
- tRNA(Lys) [nucleus]: symbol C01646_n
- tRNA(Lys) [apicoplast]: symbol C01646_a
- Lipoamide [cytosol]: symbol C00248_c
- Lipoamide [mitochondrion]: symbol C00248_m
- Oxidized flavoprotein: symbol C03161_c; in cytosol
- C16634_c: in cytosol
- Tetrahydrofolate [cytosol]: symbol C00101_c
- Tetrahydrofolate [mitochondrion]: symbol C00101_m
- L-Cysteinyl-tRNA(Cys) [cytosol]: symbol C03125_c
- L-Cysteinyl-tRNA(Cys) [mitochondrion]: symbol C03125_m
- L-Cysteinyl-tRNA(Cys) [apicoplast]: symbol C03125_a
- S-Methyl-5-thio-D-ribose 1-phosphate: symbol C04188_c; in cytosol
- Pyridoxal [cytosol]: symbol C00250_c
- Pyridoxal [apicoplast]: symbol C00250_a
- L-Glutamyl-tRNA(Glu) [cytosol]: symbol C02987_c
- L-Glutamyl-tRNA(Glu) [mitochondrion]: symbol C02987_m
- L-Glutamyl-tRNA(Glu) [apicoplast]: symbol C02987_a
- D-Mannose 6-phosphate: symbol C00275_c; in cytosol
- Oxidized ferredoxin [cytosol]: symbol C00139_c
- Oxidized ferredoxin [mitochondrion]: symbol C00139_m
- Oxidized ferredoxin [endoplasmic_reticulum]: symbol C00139_er
- Oxidized ferredoxin [apicoplast]: symbol C00139_a
- Linoleate [cytosol_host]: symbol C01595_out; fixed
- Linoleate [cytosol]: symbol C01595_c
- Linoleate [apicoplast]: symbol C01595_a
- Ferrocytochrome b5 [mitochondrion]: symbol C00999_m
- Ferrocytochrome b5 [endoplasmic_reticulum]: symbol C00999_er
- Ferrocytochrome b5 [apicoplast]: symbol C00999_a
- Acetoacetyl-[acp] [cytosol]: symbol C05744_c
- Acetoacetyl-[acp] [apicoplast]: symbol C05744_a
- L-Asparaginyl-tRNA(Asn) [cytosol]: symbol C03402_c
- L-Asparaginyl-tRNA(Asn) [mitochondrion]: symbol C03402_m
- L-Asparaginyl-tRNA(Asn) [apicoplast]: symbol C03402_a
- UDP-glucose [cytosol]: symbol C00029_c
- UDP-glucose [endoplasmic_reticulum]: symbol C00029_er
- 2-Naphthoyl-CoA: symbol C14120_a; in apicoplast
- D-Sedoheptulose 7-phosphate: symbol C05382_c; in cytosol
- Acetyltropine: symbol C12452_a; in apicoplast
- tRNA(Cys) [cytosol]: symbol C01639_c
- tRNA(Cys) [mitochondrion]: symbol C01639_m
- tRNA(Cys) [nucleus]: symbol C01639_n
- tRNA(Cys) [apicoplast]: symbol C01639_a
- Undecaprenyl-diphospho-N-acetylmuramoyl-(N-acetylglucosamine)-L-alanyl-D-glutaminyl-L-lysyl-D-alanyl-D-alanine: symbol C05890_c; in cytosol